Chorismate biosynthesis

Organism: Pseudomonas aeruginosa PAO1
Source: PAMDB

Proteins:
3-dehydroquinate synthase (aroB, PA5038); Chorismate synthase (aroC, PA1681); Shikimate dehydrogenase (aroE, PA0025); Shikimate kinase 1 (aroK, PA5039)

Metabolites:
D-Erythrose 4-phosphate; Adenosine diphosphate; Phosphate; Water; NADP; NADPH; Shikimic acid; Phosphoenolpyruvic acid; Hydrogen Ion; Adenosine triphosphate; Chorismate; 3-Dehydroquinate